A biochemical reaction

[Equation]
Agmatine + H2O <=> N-Carbamoylputrescine + Ammonia

[Compounds]
H2O (C00001, H2O)
Ammonia (C00014, NH3)
Agmatine (C00179, C5H14N4)
N-Carbamoylputrescine (C00436, C5H13N3O)

[Substrate-product pairs]
Agmatine / N-Carbamoylputrescine (RC00177)

[Pathways]
Arginine and proline metabolism (map00330)
Metabolic pathways (map01100)
Biosynthesis of secondary metabolites (map01110)

The reaction described above: agmatine iminohydrolase
KEGG reaction R01416

[Enzymes]
agmatine deiminase (EC 3.5.3.12)

[Orthologs]
agmatine deiminase (aguA, K10536): Arabidopsis EMB1873

[Cross-references]
RHEA: 18040
